Gefitinib
Sus scrofa, Comparative Toxicogenomics Database, MeSH D000077156

Gefitinib results in decreased phosphorylation of protein:
- FES (PMID 19885553)

Interactions in context:
- Gefitinib inhibits the reaction [FGF2 protein results in increased phosphorylation of FES protein] (PMID 19885553)
- Gefitinib inhibits the reaction [VEGFA protein results in increased phosphorylation of FES protein] (PMID 19885553)

Effects on cell and tissue processes:
- Gefitinib results in decreased cell chemotaxis, in Aorta, Endothelial Cells, Cell Line (PMID 19885553)
